Reaction: hexahomomethionine:2-oxo-acid aminotransferase
KEGG reaction R08647

Equation:
2-Oxo-10-methylthiodecanoic acid + L-Amino acid <=> Hexahomomethionine + 2-Oxo acid

Compounds:
- L-Amino acid (C00151, C2H4NO2R)
- 2-Oxo acid (C00161, C2HO3R)
- 2-Oxo-10-methylthiodecanoic acid (C17232, C11H20O3S)
- Hexahomomethionine (C17233, C11H23NO2S)

Substrate-product pairs:
- 2-Oxo-10-methylthiodecanoic acid / Hexahomomethionine (RC00006)
- L-Amino acid / 2-Oxo acid (RC00025)

Pathways:
- Glucosinolate biosynthesis (map00966)
- 2-Oxocarboxylic acid metabolism (map01210)

Enzymes:
- (EC 2.6.1.-)
